# Gly (made or released through SHMT1+SHMT2+SLC32A1)
Organism: Homo sapiens

Receptors in cell-cell communication lists:
- GLRA1 (Glycine receptor subunit alpha-1): listed by NeuronChatDB; Neurotransmitter
- GLRA2 (Glycine receptor subunit alpha-2): listed by NeuronChatDB; Neurotransmitter
- GLRA3 (Glycine receptor subunit alpha-3): listed by NeuronChatDB; Neurotransmitter
- GLRA4: listed by NeuronChatDB; Neurotransmitter
- GLRB (Glycine receptor subunit beta): listed by NeuronChatDB; Neurotransmitter